Reaction: UDP + Paragloboside = Lc3Cer + UDP-D-galactose
Not balanced or not checked.
Compounds:
- UDP (MNXM1102130; keggG:G10619)
- Paragloboside (MNXM729633; keggG:G00050)
- Lc3Cer (MNXM729846; keggG:G00036)
- UDP-D-galactose (MNXM741191; keggG:G10609)

The same reaction in each source database:
- KEGG: UDP-D-galactose + Lc3Cer <=> UDP + Paragloboside

Names: neolactotriaosylceramide beta-1,4-galactosyltransferase
EC numbers: 2.4.1.-; 2.4.1.275 (neolactotriaosylceramide beta-1,4-galactosyltransferase)
Source identifiers: KEGG R05977
MetaNetX MNXR153074
